1-4-beta-D-Glucan (cpd21756) in ModelSEED biochemistry

formula C24H40O19R2, charge 0; SMILES *[C@H]1[C@H](O)[C@@H](O)[C@H](O[C@H]2[C@H](O)[C@@H](O)[C@H](O[C@H]3[C@H](O)[C@@H](O)[C@H](O[C@H]4[C@H](O)[C@@H](O)[C@H](*)O[C@@H]4CO)O[C@@H]3CO)O[C@@H]2CO)O[C@@H]1CO

Synonyms: (1,4-beta-D-glucosyl)(n); (1,4-beta-D-glucosyl)(n+1); (1,4-beta-D-glucosyl)(n-1); a 1,4-beta-D-glucan

MetaCyc 1-4-beta-D-Glucan

Formed in:
- Phosphate + Cellodextrins <=> Glucose-1-phosphate + 1-4-beta-D-Glucan (rxn19279, EC 2.4.1.49)
- GDP-glucose + CELLULOSE <=> GDP + 1-4-beta-D-Glucan (rxn19280, EC 2.4.1.29)
- UDP-glucose + 1-4-beta-D-Glucan <=> UDP + 1-4-beta-D-Glucan (rxn60803)
- H2O + 1-4-beta-D-Glucan <=> D-Glucose + 1-4-beta-D-Glucan (rxn60809)
Consumed in:
- UDP-xylose + 1-4-beta-D-Glucan <=> UDP + GXGG-Xyloglucans (rxn25585, EC 2.4.2.39)